5-amino-7-(cyclohexylamino)-1-ethyl-6-fluoro-4-oxo-1,4-dihydroquinoline-3-carboxylic acid
Mus musculus, Comparative Toxicogenomics Database, MeSH C553926

Interactions in context:
- 5-amino-7-(cyclohexylamino)-1-ethyl-6-fluoro-4-oxo-1,4-dihydroquinoline-3-carboxylic acid inhibits the reaction [Doxorubicin results in increased phosphorylation of FOXO1 protein] (PMID 32075913)
- 5-amino-7-(cyclohexylamino)-1-ethyl-6-fluoro-4-oxo-1,4-dihydroquinoline-3-carboxylic acid inhibits the reaction [Simvastatin results in increased expression of MSTN mRNA] (PMID 33034787)
- 5-amino-7-(cyclohexylamino)-1-ethyl-6-fluoro-4-oxo-1,4-dihydroquinoline-3-carboxylic acid inhibits the reaction [Simvastatin results in increased expression of MSTN protein] (PMID 33034787)

Effects on cell and tissue processes:
- 5-amino-7-(cyclohexylamino)-1-ethyl-6-fluoro-4-oxo-1,4-dihydroquinoline-3-carboxylic acid inhibits the reaction [Doxorubicin results in increased apoptotic process], in Myocytes, Cardiac (PMID 32075913)
